Kinetic measurements of one enzymatic reaction
Bos taurus: glycerophosphocholine cholinephosphodiesterase (EC 3.1.4.38).
  - forward direction; pH 8, 37 °C; Km(Sphingosyl-phosphocholine) 5e-06 M, kcat 1 s^-1, kcat/Km(Sphingosyl-phosphocholine) 2e+05 M^-1 s^-1

Reaction: H2O + Sphingosyl-phosphocholine <-> Choline phosphate + Sphingosine (SABIO-RK)